pyruvate kinase

Organism: Escherichia coli K-12

Subunits:
Pyruvate kinase I (pykF, UniProt P0AD61), 4 copies, EC 2.7.1.40. Involved in magnesium ion binding. ATP + pyruvate = ADP + phosphoenolpyruvate.
Pyruvate kinase II (pykA, UniProt P21599), 4 copies, EC 2.7.1.40. Involved in magnesium ion binding. ATP + pyruvate = ADP + phosphoenolpyruvate.

Reactions catalysed:
Phosphoenolpyruvic acid + Adenosine diphosphate + Hydrogen Ion => Adenosine triphosphate + Pyruvic acid